References for The Sonoporation-induced Pore (SiP) Family (TC 1.O.3)

Bouakaz, A., A. Zeghimi, and A.A. Doinikov. (2016). Sonoporation: Concept and Mechanisms. Adv Exp Med Biol 880: 175-189.
Castle, J. and S.B. Feinstein. (2016). Drug and Gene Delivery using Sonoporation for Cardiovascular Disease. Adv Exp Med Biol 880: 331-338.
Dasgupta, A., M. Liu, T. Ojha, G. Storm, F. Kiessling, and T. Lammers. (2016). Ultrasound-mediated drug delivery to the brain: principles, progress and prospects. Drug Discov Today Technol 20: 41-48.
Deng, C.X., F. Sieling, H. Pan, and J. Cui. (2004). Ultrasound-induced cell membrane porosity. Ultrasound Med Biol 30: 519-526.
Pan, H., Y. Zhou, F. Sieling, J. Shi, J. Cui, and C. Deng. (2004). Sonoporation of cells for drug and gene delivery. Conf Proc IEEE Eng Med Biol Soc 5: 3531-3534.
Pan, H., Y. Zhou, O. Izadnegahdar, J. Cui, and C.X. Deng. (2005). Study of sonoporation dynamics affected by ultrasound duty cycle. Ultrasound Med Biol 31: 849-856.
Song, R., C. Zhang, F. Teng, J. Tu, X. Guo, Z. Fan, Y. Zheng, and D. Zhang. (2021). Cavitation-facilitated transmembrane permeability enhancement induced by acoustically vaporized nanodroplets. Ultrason Sonochem 79: 105790.
Zhou, Y., R.E. Kumon, J. Cui, and C.X. Deng. (2009). The size of sonoporation pores on the cell membrane. Ultrasound Med Biol 35: 1756-1760.